# GRB7 (growth factor receptor bound protein 7)

Organism: Homo sapiens
Source: PhosphoSitePlus regulatory sites

Modified sites with a known effect (3):
- Y188 phosphorylation: FRKNFAKyELFKSSP | function: phosphorylation | process: cell cycle regulation; cell motility, altered | note: double mutation Grb7 Y188, 338F inhibits phosphorylation of FAK Y397 (Y428 in mouse), Y861 (Y899 in mouse) and PXN Y118;  involed in tumorigenesis process | PMID 19473962
- S194 phosphorylation: KYELFKSsPHSLFPE | function: protein degradation; molecular association, regulation; ubiquitination | process: cell cycle regulation | protein binding: PIN1 (induced) | PMID 27658202
- Y338 phosphorylation: AAFRLFKyGVQLYKN | domain PH | function: phosphorylation | process: cell cycle regulation; cell motility, altered | note: double mutation Grb7 Y188, 338F inhibits phosphorylation of FAK Y397 (Y428 in mouse), Y861 (Y899 in mouse) and PXN Y118;  involed in tumorigenesis process | PMID 19473962

Protein type: Adaptor/scaffold; Motility/polarity/chemotaxis
UniProt: Q14451
